Organism: Homo sapiens
Category: Metabolite Pathway / Drug Action

## Description
Busulfan is an antineoplastic from the alkylating agent drug class. Although, its structure is not an analog of the nitrogen mustard drug. This drug is indicated as a combination with cyclophosphamide for a regimen prior to allogeneic hematopoietic progenitor cell transplantation for chronic myelogenous leukemia. Busulfan can also be used as a component of a pretransplant conditioning agent before bone marrow transplantation for acute myeloid leukemia and nonmalignant disease. This drug is cell cycle-nonspecific and works by three different mechanisms. Those all lead to the disruption of the DNA and the apoptosis of the cell. Busulfan contains two labile methanesulfonate groups. After the hydrolyzation of the molecule, the methanesulfonate groups are released and carbonium ions are produced. These carbonium ions alkylate DNA, mostly the guanine bases. This leads to the inhibition of DNA replication and RNA transcription. Specifically, busulfan creates intrastrand crosslinks between guanine and adenine bases. Those damages cannot be repaired by the cellular machinery. This drug is administered as an intravenous injection or as an oral tablet.

## Compounds and other labels in the diagram
Apoptosis; Busulfan; Guanine; methanesulfonate

## References
PMID 29126136, PMID 20577993, PMID 1422285, PMID 19361744, PMID 18690982

Pathway: Busulfan Action Pathway (SMP0126628, PW128230)